Pentose phosphate pathway in Mycoplasmoides pneumoniae M129
Subsystem of OptFlux repository model iJW145, a genome-scale metabolic model of Mycoplasmoides pneumoniae M129. It holds 9 reactions and 6 genes.
The model file names no subsystems; reactions are grouped by the subsystem or pathway that their identifiers have in BiGG, VMH, KEGG or MetaCyc, so a group may be only a fragment of its pathway.

- 2-Deoxy-D-ribose 1-phosphate <-> 2-Deoxy-D-ribose 5-phosphate in the cytosol. 2-Deoxy-D-ribose 1-phosphate 1,5-phosphomutase, encoded by MPN066.
- 2-Deoxy-D-ribose 5-phosphate -> D-Glyceraldehyde 3-phosphate + Acetaldehyde in the cytosol. 2-Deoxy-D-ribose-5-phosphate acetaldehyde-lyase, encoded by MPN063.
- D-Glyceraldehyde 3-phosphate + Sedoheptulose 7-phosphate <-> D-Erythrose 4-phosphate + D-Fructose 6-phosphate in the cytosol. Sedoheptulose-7-phosphate:D-glyceraldehyde-3-phosphateglyceronetransferase, no gene assigned.
- D-Glyceraldehyde 3-phosphate + Sedoheptulose 7-phosphate <-> D-Xylulose 5-phosphate + D-Ribose 5-phosphate in the cytosol. Sedoheptulose-7-phosphate:D-glyceraldehyde-3-phosphateglycolaldehyde transferase, encoded by MPN082.
- D-Ribose 1-phosphate <-> 2 H+ + D-Ribose 5-phosphate in the cytosol. D-Ribose 1,5-phosphomutase, encoded by MPN066.
- D-Ribose 5-phosphate <-> D-Ribulose 5-phosphate in the cytosol. D-Ribose-5-phosphate ketol-isomerase, encoded by MPN595.
- D-Ribulose 5-phosphate <-> D-Xylulose 5-phosphate in the cytosol. D-Ribulose-5-phosphate 3-epimerase, encoded by MPN251.
- ATP + D-Ribose 5-phosphate -> AMP + H+ + 5-Phospho-alpha-D-ribose 1-diphosphate in the cytosol. ATP:D-ribose-5-phosphate pyrophosphotransferase, encoded by MPN073.
- D-Ribose + ATP -> H+ + D-Ribose 5-phosphate + ADP in the cytosol. ATP:D-ribose 5-phosphotransferase, no gene assigned.